Possible biosynthetic pathway and/or grid leading to (−)-podophyllotoxin (1b) and related lignans
Next Generation Sequencing in Predicting Gene Function in Podophyllotoxin Biosynthesis. Joaquim V. Marques, et al. J Biol Chem. 2013 Jan 4;288(1):466-479. PMC3537044, F2

Possible biosynthetic pathway and/or grid leading to (−)-podophyllotoxin (1b) and related lignans. Known biosynthetic steps are highlighted in blue, and the reaction catalyzed by CYP719A23 and CYP719A24 described in this work is in green.
